Pathway: L-threonine degradation via oxydo-reductase pathway
Organism: Thermus thermophilus (strain ATCC 27634 / DSM 579 / HB8)

Class: Amino-acid degradation

Sub-pathway: glycine from L-threonine
Step 1 of 2: L-threonine 3-dehydrogenase, gene tdh (TTHA0569), UniProt Q5SKS4, EC 1.1.1.103
  L-threonine + NAD(+) = (2S)-2-amino-3-oxobutanoate + NADH + H(+) [RHEA:13161]
  Cofactors: Zn(2+)
  Location: Cytoplasm
  Function: Catalyzes the NAD(+)-dependent oxidation of L-threonine to 2-amino-3-ketobutyrate.
  Evidence for the pathway: by sequence model
